Visualization of metabolic dynamics of secondary metabolism in skin tissues of developing grape berries
Comparative Metabolic Profiling of Grape Skin Tissue along Grapevine Berry Developmental Stages Reveals Systematic Influences of Root Restriction on Skin Metabolome. Shuyan Duan, et al. Int J Mol Sci. 2019 Feb;20(3):534. PMC6386830, Figure 3

(A) Visualization of metabolic dynamics of secondary metabolism in skin tissues of developing grape berries. Representative metabolites with significantly statistical increases and declines more than three stages in RR are written in red and green letters, respectively. Metabolites with black letters indicate their dynamic changes were not significantly different between root restriction (RR) and traditional cultivation (RC). Metabolites with grey letters represent undetected metabolites. (B) Partial of representative metabolites are presented. The relative levels of metabolites were averaged with three biological replicates. Bars represent standard errors. Significant differences were signaled by an asterisk (p < 0.05) using t-test. Each color of background represents one subclass of phenolic pathway.
